EPOR: innate immunity interactions
Curated in InnateDB. Organism: Homo sapiens.

Cish interacts with EPOR (physical association). mammalian protein protein interaction trap, PMID 15644415; mammalian protein protein interaction trap, PMID 11781573; anti bait coimmunoprecipitation, lymphoid cell line, PMID 9774439; pull down, embryonic kidney cell line, PMID 11781573
EPOR interacts with CISH (physical association). anti bait coimmunoprecipitation, megakaryocytic leukemia cell line, PMID 9774439; affinity chromatography technology, PMID 7796808
EPOR interacts with EPO (physical association). affinity chromatography technology, PMID 17327410; x-ray crystallography, PMID 21889455
EPOR interacts with GRAP (physical association). pull down, acute megakaryocytic leukemia cell line, PMID 8647802
EPOR interacts with GRB2 (physical association). pull down, acute megakaryocytic leukemia cell line, PMID 8647802; affinity chromatography technology, PMID 9129019
EPOR physically interacts with EPO (physical interaction; EPO dna). x-ray crystallography, PMID 9774108; biochemical, PMID 10318834; biochemical, PMID 9030560; biochemical, PMID 8662939; pull down, PMID 10318834; pull down, PMID 9808045; x-ray crystallography, PMID 10388848
EPOR physically interacts with Jak2 (physical interaction). coimmunoprecipitation, epithelial cell, ovary, PMID 8007942